Simplexvirus envelope glycoprotein C
KEGG ortholog K19256
Symbol: gC

[Pathways]
* Virion - Herpesvirus (map03266)
* Herpes simplex virus 1 infection (map05168)

[Networks]
* Herpes simplex virus 1 (HSV-1) (nt06168)
* Complement cascade (nt06513)
* HSV gC to alternative pathway of complement cascade (N00589)

[Functional classification]
* KEGG Orthology (KO) > Brite Hierarchies > Protein families: signaling and cellular processes > Glycosaminoglycan binding proteins
* KEGG Orthology (KO) > Brite Hierarchies > Viral protein families > Viral proteins
* Glycosaminoglycan binding proteins > Heparan sulfate / Heparin > Microbial pathogens
* Viral proteins > dsDNA viruses > Human herpes simplex virus 1/2
* Virus entry [br03220.html] > Viral entry protein - non-protein receptor interactions
* Virus entry: animal viruses [br03222.html] > Entry protein - non-protein receptor interactions

[References]
* Reske A et al. Understanding HSV-1 entry glycoproteins. Rev Med Virol 17:205-15 (2007) doi:10.1002/rmv.531
* Livingston JR et al. Herpes simplex virus type 1-encoded glycoprotein C contributes to direct coagulation factor X-virus binding. Biochem J 393:529-35 (2006) doi:10.1042/BJ20051313
